Pathway: L-lysine biosynthesis via DAP pathway
Organism: Gemmatimonas aurantiaca (strain DSM 14586 / JCM 11422 / NBRC 100505 / T-27)

Class: Amino-acid biosynthesis

Sub-pathway: DL-2,6-diaminopimelate from LL-2,6-diaminopimelate
Step 1 of 1: Diaminopimelate epimerase, gene dapF (GAU_1611), UniProt C1A8U3, EC 5.1.1.7
  (2S,6S)-2,6-diaminopimelate = meso-2,6-diaminopimelate [RHEA:15393]
  Location: Cytoplasm
  Function: Catalyzes the stereoinversion of LL-2,6-diaminopimelate (L,L-DAP) to meso-diaminopimelate (meso-DAP), a precursor of L-lysine and an essential component of the bacterial peptidoglycan.
  Evidence for the pathway: by sequence model
